PARD6B (par-6 partitioning defective 6 homolog beta (C. elegans))
Signalling relations curated in SPIKE. Organism: Homo sapiens.

- Member of: PARD6 (family)
- Interacts with: PNMA1 (Y2H) [PMID 14676191, 17145710]; PARD3 (Y2H) [PMID 14676191, 15782111, 17145710]; PARD6A (Y2H) [PMID 17145710]; YWHAZ (Y2H) [PMID 17145710]; YWHAH (Y2H) [PMID 14676191, 17145710]; GCC1 (IP) [PMID 16713569]; CDC42 (Y2H) [PMID 17145710]; PRKCI (Y2H) [PMID 11260256, 17145710]; PRKCZ (Y2H) [PMID 11260256, 17145710]; RAC1 (Y2H) [PMID 11260256, 17145710]